gamma-butyrobetaine degradation I in Escherichia coli NA114
Subsystem of iECNA114_1301, a genome-scale metabolic model of Escherichia coli NA114. It holds 1 reaction.
The model file names no subsystems; reactions are grouped by the subsystem or pathway that their identifiers have in BiGG, VMH, KEGG or MetaCyc, so a group may be only a fragment of its pathway.

Boundary reactions, extracellular space, leaves the system: Gamma-butyrobetaine.